BLOC1S2: innate immunity interactions
Curated in InnateDB. Organism: Homo sapiens.

APP physically associates with BLOC1S2 (physical association). protein array, PMID 21832049